Ornithine carbamoyltransferase chain F (argF, PA3537); also called OTCase-2

Organism: Pseudomonas aeruginosa PAO1
Location: Cytoplasm
General function: Involved in carboxyl- or carbamoyltransferase activity
Specific function: Carbamoyl phosphate + L-ornithine = phosphate + L-citrulline

Metabolites:
Carbamoylphosphate; Citrulline; Hydrogen ion; Inorganic phosphate; L-Ornithine; Ornithine; Phosphate

Gene Ontology:
Component: macromolecular complex; ornithine carbamoyltransferase complex; protein complex
Function: amino acid binding; binding; carboxyl- or carbamoyltransferase activity; carboxylic acid binding; catalytic activity; ornithine carbamoyltransferase activity; transferase activity; transferase activity, transferring one-carbon groups
Process: cellular amino acid and derivative metabolic process; cellular amino acid metabolic process; cellular metabolic process; metabolic process